Ichthyosis hystrix
KEGG disease H00707
Category: Congenital malformation

Ichthyosis hystrix is a rare autosomal dominant skin disorder characterized by spiky, verrucous hyperkeratosis of palms and soles. Diagnosis is supported by specific ultrastructural abnormalities such as perinuclear tonofibril shells of keratin intermediate filaments in binucleated suprabasal keratinocytes. It has been postulated that mutations in KRT1 result in a phenotype with the presence of palmoplantar keratoderma, the Curth-Macklin type (IHCM), while mutations in KRT10 cause the Lambert type (IHL), in which palmoplantar keratoderma is absent.

Genes:
- (IHCM) KRT1 (keratin 1)
- (IHL) KRT10 (keratin 10)

Pathways:
- Cornified envelope formation (hsa04382)

Networks:
- Cornified envelope formation (nt06545)

Subgroups:
- Ichthyosis hystrix, Curth-Macklin type (IHCM)
- Ichthyosis hystrix, Lambert type (IHL)

Classification:
- Human diseases in ICD-11 classification > 14 Diseases of the skin > Genetic or developmental disorders affecting the skin > EC20  Genetic disorders of keratinisation
- Pathway-based classification of diseases > Cellular process > nt06545  Cornified envelope formation

Cross-references:
- ICD-11: EC20.03
- MeSH: C536088 C536087
- OMIM: 146590 146600

References:
- Ishida-Yamamoto A et al. In vivo studies of mutant keratin 1 in ichthyosis hystrix Curth-Macklin. J Invest Dermatol 120:498-500 (2003) doi:10.1046/j.1523-1747.2003.12064.x
- Smith F. The molecular genetics of keratin disorders. Am J Clin Dermatol 4:347-64 (2003) doi:10.2165/00128071-200304050-00005
- Kubo Y et al. Ichthyosis hystrix, Curth-Macklin type: a new sporadic case with a novel mutation of keratin 1. Arch Dermatol 147:999-1001 (2011) PMID:21844476 [KRT1]
- Terrinoni A et al. Role of the keratin 1 and keratin 10 tails in the pathogenesis of ichthyosis hystrix of Curth Macklin. PLoS One 13:e0195792 (2018) PMID:29689068 [KRT1, KRT10]
